# CNAG_03366 regulon

Organism: Cryptococcus neoformans H99
Source: YEASTRACT+
Targets: 981 genes: 0 with DNA binding evidence, 981 with expression evidence, 0 with both
Sign: positive means that the factor raises the gene's expression

RNA-seq analysis - WT vs TF Deletion (indirect evidence; PMID 34624015). Strain H99. Condition: Cells grown in YPD liquid medium at 30°C for 12 hrs, diluted to A600 5.0, and spotted onto YPGlcN solid medium (1% yeast extract, 2% Bacto Peptone, 2% glucosamine, 2% Bacto Agar). Incubated at 30°C and harvested at 12 hrs. Genes positively regulated (313):
CNAG_00018, CNAG_00028, CNAG_00035, CNAG_00055, CNAG_00079, CNAG_00122, CNAG_00132, CNAG_00140, CNAG_00149, CNAG_00151, CNAG_00233, CNAG_00237, CNAG_00284, CNAG_00305, CNAG_00336, CNAG_00366, CNAG_00397, CNAG_00403, CNAG_00404, CNAG_00445, CNAG_00450, CNAG_00451, CNAG_00452, CNAG_00460, CNAG_00520,
CNAG_00533, CNAG_00539, CNAG_00622, CNAG_00640, CNAG_00651, CNAG_00726, CNAG_00740, CNAG_00797, CNAG_00814, CNAG_00821, CNAG_00830, CNAG_00837, CNAG_00855, CNAG_07387, CNAG_06776, CNAG_06739, CNAG_07469, CNAG_03625, CNAG_03666, CNAG_03682, CNAG_03699, CNAG_03707, CNAG_03715, CNAG_03745, CNAG_03748,
CNAG_03760, CNAG_03763, CNAG_03767, CNAG_03819, CNAG_03855, CNAG_03907, CNAG_03917, CNAG_03966, CNAG_03976, CNAG_03993, CNAG_04022, CNAG_04023, CNAG_04038, CNAG_04077, CNAG_04082, CNAG_04086, CNAG_04091, CNAG_04093, CNAG_03068, CNAG_03061, CNAG_03023, CNAG_02997, CNAG_02936, CNAG_02930, CNAG_02927,
CNAG_02866, CNAG_02851, CNAG_02733, CNAG_02699, CNAG_02675, CNAG_02654, CNAG_02578, CNAG_02562, CNAG_04937, CNAG_04991, CNAG_05059, CNAG_05115, CNAG_05153, CNAG_05166, CNAG_05182, CNAG_05202, CNAG_05222, CNAG_05226, CNAG_05229, CNAG_05231, CNAG_05232, CNAG_05254, CNAG_05256, CNAG_05258, CNAG_05290,
CNAG_05293, CNAG_05298, CNAG_05303, CNAG_06838, CNAG_06812, CNAG_06811, CNAG_01448, CNAG_01441, CNAG_07415, CNAG_01415, CNAG_01365, CNAG_01356, CNAG_01352, CNAG_01337, CNAG_01306, CNAG_01305, CNAG_01235, CNAG_01233, CNAG_01149, CNAG_01114, CNAG_01108, CNAG_01105, CNAG_01019, CNAG_07447, CNAG_07449,
CNAG_00895, CNAG_02500, CNAG_02489, CNAG_07627, CNAG_02457, CNAG_02440, CNAG_02393, CNAG_02389, CNAG_02345, CNAG_02288, CNAG_02286, CNAG_02285, CNAG_07639, CNAG_02234, CNAG_02220, CNAG_02203, CNAG_02188, CNAG_02130, CNAG_02100, CNAG_02099, CNAG_02092, CNAG_02088, CNAG_02084, CNAG_02076, CNAG_02064,
CNAG_02057, CNAG_02051, CNAG_02048, CNAG_02041, CNAG_02024, CNAG_06545, CNAG_06550, CNAG_06551, CNAG_06558, CNAG_06573, CNAG_06583, CNAG_06591, CNAG_06605, CNAG_06608, CNAG_06628, CNAG_06661, CNAG_06687, CNAG_06689, CNAG_06690, CNAG_05725, CNAG_05726, CNAG_05740, CNAG_05785, CNAG_05790, CNAG_05814,
CNAG_05829, CNAG_05847, CNAG_05867, CNAG_05868, CNAG_05895, CNAG_05936, CNAG_05980, CNAG_07704, CNAG_03121, CNAG_03127, CNAG_03183, CNAG_03216, CNAG_03217, CNAG_03221, CNAG_03226, CNAG_03265, CNAG_03274, CNAG_03275, CNAG_03295, CNAG_03319, CNAG_03333, CNAG_03347, CNAG_07724, CNAG_03353, CNAG_03361,
CNAG_03366, CNAG_03391, CNAG_03431, CNAG_03453, CNAG_03473, CNAG_03503, CNAG_03533, CNAG_04101, CNAG_04104, CNAG_04119, CNAG_04130, CNAG_04142, CNAG_04174, CNAG_04178, CNAG_04210, CNAG_04217, CNAG_04229, CNAG_04238, CNAG_04262, CNAG_04271, CNAG_04278, CNAG_04335, CNAG_04345, CNAG_04359, CNAG_04360,
CNAG_04409, CNAG_04434, CNAG_04468, CNAG_04470, CNAG_04486, CNAG_04493, CNAG_04498, CNAG_04513, CNAG_04520, CNAG_04528, CNAG_07782, CNAG_07844, CNAG_04842, CNAG_04837, CNAG_04788, CNAG_04774, CNAG_04697, CNAG_04689, CNAG_04615, CNAG_04567, CNAG_08002, CNAG_01474, CNAG_01476, CNAG_01566, CNAG_01569,
CNAG_01586, CNAG_01612, CNAG_01628, CNAG_01658, CNAG_01727, CNAG_01806, CNAG_01863, CNAG_01864, CNAG_01875, CNAG_01925, CNAG_01926, CNAG_01928, CNAG_01946, CNAG_01951, CNAG_01973, CNAG_02007, CNAG_05990, CNAG_05999, CNAG_06019, CNAG_06024, CNAG_06028, CNAG_06063, CNAG_06112, CNAG_08018, CNAG_06150,
CNAG_06156, CNAG_06157, CNAG_06166, CNAG_07909, CNAG_06188, CNAG_06190, CNAG_06191, CNAG_07912, CNAG_06231, CNAG_06241, CNAG_06242, CNAG_06248, CNAG_06249, CNAG_06260, CNAG_07924, CNAG_06338, CNAG_06339, CNAG_06352, CNAG_06370, CNAG_06422, CNAG_05341, CNAG_05346, CNAG_07869, CNAG_05381, CNAG_05400,
CNAG_05465, CNAG_05469, CNAG_05527, CNAG_05535, CNAG_05565, CNAG_05577, CNAG_05599, CNAG_05602, CNAG_05642, CNAG_05653, CNAG_05658, CNAG_05662, CNAG_05663

RNA-seq analysis - WT vs TF Deletion (indirect evidence; PMID 34624015). Strain H99. Condition: Cells grown in YPD liquid medium at 30°C for 12 hrs, diluted to A600 5.0, and spotted onto YPGlcN solid medium (1% yeast extract, 2% Bacto Peptone, 2% glucosamine, 2% Bacto Agar). Incubated at 30°C and harvested at 12 hrs. Genes negatively regulated (668):
CNAG_00023, CNAG_00025, CNAG_00036, CNAG_07308, CNAG_00051, CNAG_00052, CNAG_00057, CNAG_00060, CNAG_00073, CNAG_00075, CNAG_00076, CNAG_00082, CNAG_00091, CNAG_00093, CNAG_00115, CNAG_00129, CNAG_00130, CNAG_00137, CNAG_00139, CNAG_00150, CNAG_00164, CNAG_00165, CNAG_07314, CNAG_00175, CNAG_00192,
CNAG_07317, CNAG_07319, CNAG_07338, CNAG_00254, CNAG_00264, CNAG_00291, CNAG_07347, CNAG_00301, CNAG_00315, CNAG_07350, CNAG_00326, CNAG_00360, CNAG_00363, CNAG_00368, CNAG_00374, CNAG_00407, CNAG_00412, CNAG_00418, CNAG_00419, CNAG_07359, CNAG_00433, CNAG_00455, CNAG_00458, CNAG_00485, CNAG_00497,
CNAG_00521, CNAG_00522, CNAG_00531, CNAG_00559, CNAG_00572, CNAG_00575, CNAG_00581, CNAG_00582, CNAG_00586, CNAG_00587, CNAG_00588, CNAG_00595, CNAG_00601, CNAG_00605, CNAG_00637, CNAG_00638, CNAG_00652, CNAG_00653, CNAG_00668, CNAG_00671, CNAG_00686, CNAG_00696, CNAG_00697, CNAG_00717, CNAG_00744,
CNAG_00766, CNAG_00776, CNAG_00807, CNAG_00834, CNAG_00847, CNAG_00848, CNAG_06800, CNAG_06792, CNAG_06791, CNAG_06781, CNAG_06770, CNAG_06759, CNAG_06758, CNAG_06757, CNAG_06751, CNAG_06733, CNAG_06732, CNAG_03595, CNAG_03631, CNAG_03637, CNAG_03638, CNAG_03650, CNAG_03667, CNAG_03671, CNAG_03677,
CNAG_03679, CNAG_03685, CNAG_03688, CNAG_03692, CNAG_03705, CNAG_03719, CNAG_03720, CNAG_03727, CNAG_03735, CNAG_03762, CNAG_03765, CNAG_03771, CNAG_07965, CNAG_03782, CNAG_03785, CNAG_03793, CNAG_03794, CNAG_03824, CNAG_03857, CNAG_03864, CNAG_03865, CNAG_03873, CNAG_07482, CNAG_03881, CNAG_03902,
CNAG_03929, CNAG_03937, CNAG_03939, CNAG_03958, CNAG_03974, CNAG_03987, CNAG_03991, CNAG_03992, CNAG_03994, CNAG_03995, CNAG_04013, CNAG_04027, CNAG_04044, CNAG_04045, CNAG_04069, CNAG_04070, CNAG_04090, CNAG_04098, CNAG_06984, CNAG_07499, CNAG_06962, CNAG_03059, CNAG_03058, CNAG_03047, CNAG_03041,
CNAG_03040, CNAG_03019, CNAG_02998, CNAG_02996, CNAG_02994, CNAG_02990, CNAG_02989, CNAG_02986, CNAG_02975, CNAG_02969, CNAG_02967, CNAG_02966, CNAG_02953, CNAG_07512, CNAG_02943, CNAG_02942, CNAG_02941, CNAG_02926, CNAG_02925, CNAG_02900, CNAG_02883, CNAG_02877, CNAG_02876, CNAG_02868, CNAG_02864,
CNAG_02843, CNAG_02834, CNAG_02822, CNAG_02815, CNAG_02814, CNAG_02777, CNAG_02776, CNAG_02775, CNAG_02752, CNAG_02694, CNAG_02685, CNAG_02673, CNAG_02665, CNAG_02658, CNAG_02655, CNAG_07531, CNAG_07538, CNAG_07557, CNAG_02591, CNAG_02577, CNAG_07972, CNAG_06880, CNAG_06897, CNAG_06905, CNAG_06917,
CNAG_06922, CNAG_06923, CNAG_06924, CNAG_04938, CNAG_07794, CNAG_07796, CNAG_04943, CNAG_04944, CNAG_04950, CNAG_04953, CNAG_04981, CNAG_07802, CNAG_05005, CNAG_05028, CNAG_05074, CNAG_05075, CNAG_05076, CNAG_05077, CNAG_05080, CNAG_05095, CNAG_05096, CNAG_05097, CNAG_05138, CNAG_05152, CNAG_05159,
CNAG_05167, CNAG_05173, CNAG_05218, CNAG_05260, CNAG_05292, CNAG_05309, CNAG_05313, CNAG_06868, CNAG_06863, CNAG_06835, CNAG_06828, CNAG_06827, CNAG_06804, CNAG_07413, CNAG_01422, CNAG_01420, CNAG_01418, CNAG_01417, CNAG_01412, CNAG_01387, CNAG_01375, CNAG_01349, CNAG_01348, CNAG_01344, CNAG_01341,
CNAG_01307, CNAG_01283, CNAG_01275, CNAG_01272, CNAG_01265, CNAG_01263, CNAG_01261, CNAG_01234, CNAG_01232, CNAG_01230, CNAG_01203, CNAG_01164, CNAG_01155, CNAG_01150, CNAG_01139, CNAG_01125, CNAG_01119, CNAG_01112, CNAG_01102, CNAG_01095, CNAG_01090, CNAG_01082, CNAG_01081, CNAG_07442, CNAG_01052,
CNAG_01047, CNAG_01046, CNAG_01032, CNAG_01031, CNAG_01022, CNAG_01013, CNAG_01011, CNAG_01010, CNAG_00996, CNAG_00995, CNAG_00984, CNAG_00972, CNAG_00961, CNAG_00932, CNAG_00920, CNAG_00919, CNAG_00905, CNAG_00893, CNAG_00891, CNAG_00886, CNAG_00876, CNAG_00873, CNAG_00872, CNAG_00870, CNAG_00866,
CNAG_02550, CNAG_02542, CNAG_02541, CNAG_02527, CNAG_02526, CNAG_02517, CNAG_02516, CNAG_02514, CNAG_02512, CNAG_02510, CNAG_02493, CNAG_07625, CNAG_07629, CNAG_02444, CNAG_02427, CNAG_02417, CNAG_02413, CNAG_02407, CNAG_02398, CNAG_02386, CNAG_02362, CNAG_02357, CNAG_02355, CNAG_07634, CNAG_02351,
CNAG_02335, CNAG_02312, CNAG_02298, CNAG_02270, CNAG_02264, CNAG_02263, CNAG_02262, CNAG_02230, CNAG_02226, CNAG_02225, CNAG_02224, CNAG_02216, CNAG_02211, CNAG_02195, CNAG_02194, CNAG_02182, CNAG_02168, CNAG_02164, CNAG_02133, CNAG_02129, CNAG_02125, CNAG_02120, CNAG_02079, CNAG_02071, CNAG_02070,
CNAG_02063, CNAG_02058, CNAG_02055, CNAG_02038, CNAG_02030, CNAG_06533, CNAG_06541, CNAG_06553, CNAG_06567, CNAG_06574, CNAG_06576, CNAG_06577, CNAG_06602, CNAG_06606, CNAG_06614, CNAG_06623, CNAG_06626, CNAG_06632, CNAG_06640, CNAG_06657, CNAG_06658, CNAG_06668, CNAG_06693, CNAG_06695, CNAG_06699,
CNAG_05671, CNAG_05683, CNAG_05684, CNAG_05686, CNAG_05697, CNAG_07991, CNAG_05774, CNAG_05803, CNAG_05809, CNAG_05812, CNAG_05835, CNAG_05864, CNAG_05871, CNAG_05872, CNAG_05888, CNAG_05891, CNAG_05915, CNAG_05916, CNAG_05917, CNAG_05930, CNAG_05931, CNAG_05939, CNAG_07684, CNAG_07701, CNAG_03113,
CNAG_03114, CNAG_03140, CNAG_03142, CNAG_03143, CNAG_03146, CNAG_03156, CNAG_03168, CNAG_03178, CNAG_07718, CNAG_03213, CNAG_03223, CNAG_03227, CNAG_03228, CNAG_03232, CNAG_03250, CNAG_03268, CNAG_03281, CNAG_03282, CNAG_03345, CNAG_03355, CNAG_03381, CNAG_03382, CNAG_03408, CNAG_03432, CNAG_03433,
CNAG_03434, CNAG_03444, CNAG_03451, CNAG_03455, CNAG_03463, CNAG_03465, CNAG_03475, CNAG_03485, CNAG_03492, CNAG_03493, CNAG_03495, CNAG_03517, CNAG_03525, CNAG_07745, CNAG_03545, CNAG_03552, CNAG_03553, CNAG_03555, CNAG_03563, CNAG_03565, CNAG_03566, CNAG_03572, CNAG_06994, CNAG_07752, CNAG_06966,
CNAG_04105, CNAG_04106, CNAG_04121, CNAG_04163, CNAG_04166, CNAG_04167, CNAG_04185, CNAG_04199, CNAG_04200, CNAG_04206, CNAG_04268, CNAG_04269, CNAG_04272, CNAG_04283, CNAG_04291, CNAG_04307, CNAG_04312, CNAG_04314, CNAG_04315, CNAG_04322, CNAG_04323, CNAG_04324, CNAG_04326, CNAG_04334, CNAG_04338,
CNAG_04350, CNAG_04351, CNAG_04354, CNAG_04380, CNAG_04382, CNAG_04386, CNAG_04387, CNAG_07765, CNAG_04401, CNAG_07769, CNAG_04443, CNAG_04458, CNAG_04459, CNAG_04475, CNAG_04485, CNAG_07775, CNAG_04502, CNAG_04504, CNAG_04514, CNAG_04524, CNAG_06999, CNAG_04922, CNAG_04921, CNAG_04920, CNAG_04916,
CNAG_04911, CNAG_04903, CNAG_04901, CNAG_04891, CNAG_04886, CNAG_04879, CNAG_04878, CNAG_04874, CNAG_04869, CNAG_04850, CNAG_04821, CNAG_04791, CNAG_04789, CNAG_04760, CNAG_04756, CNAG_04755, CNAG_04747, CNAG_04744, CNAG_04737, CNAG_04736, CNAG_04735, CNAG_04727, CNAG_07855, CNAG_04687, CNAG_07856,
CNAG_04676, CNAG_04663, CNAG_04659, CNAG_04634, CNAG_04625, CNAG_04621, CNAG_04606, CNAG_04589, CNAG_04587, CNAG_04585, CNAG_04575, CNAG_04563, CNAG_04553, CNAG_07586, CNAG_01466, CNAG_01485, CNAG_01494, CNAG_01498, CNAG_01500, CNAG_01512, CNAG_01551, CNAG_01558, CNAG_01559, CNAG_01571, CNAG_01575,
CNAG_01577, CNAG_01584, CNAG_01585, CNAG_01602, CNAG_01604, CNAG_01605, CNAG_01611, CNAG_01621, CNAG_01635, CNAG_01686, CNAG_01702, CNAG_01709, CNAG_01713, CNAG_01714, CNAG_01718, CNAG_01721, CNAG_01722, CNAG_01732, CNAG_01735, CNAG_01744, CNAG_01745, CNAG_01751, CNAG_01753, CNAG_01803, CNAG_01821,
CNAG_07607, CNAG_01846, CNAG_01847, CNAG_01886, CNAG_01892, CNAG_01893, CNAG_01896, CNAG_01906, CNAG_01912, CNAG_01913, CNAG_01942, CNAG_01949, CNAG_01954, CNAG_07613, CNAG_01972, CNAG_01981, CNAG_01988, CNAG_02000, CNAG_02004, CNAG_07619, CNAG_07026, CNAG_05993, CNAG_05994, CNAG_06000, CNAG_06016,
CNAG_06036, CNAG_06050, CNAG_06059, CNAG_06060, CNAG_06064, CNAG_07901, CNAG_06074, CNAG_06075, CNAG_06085, CNAG_06102, CNAG_06109, CNAG_06121, CNAG_06134, CNAG_06158, CNAG_06169, CNAG_06201, CNAG_06202, CNAG_06220, CNAG_06237, CNAG_06238, CNAG_06285, CNAG_06286, CNAG_06289, CNAG_06290, CNAG_06291,
CNAG_06294, CNAG_06301, CNAG_06310, CNAG_06311, CNAG_06336, CNAG_06346, CNAG_06347, CNAG_06381, CNAG_07936, CNAG_06399, CNAG_06432, CNAG_06449, CNAG_06453, CNAG_06454, CNAG_06460, CNAG_06494, CNAG_06505, CNAG_06507, CNAG_07043, CNAG_07032, CNAG_05349, CNAG_05350, CNAG_05383, CNAG_05388, CNAG_05411,
CNAG_05412, CNAG_05441, CNAG_05449, CNAG_05458, CNAG_05459, CNAG_05500, CNAG_05502, CNAG_05521, CNAG_05531, CNAG_05581, CNAG_05590, CNAG_05607, CNAG_05608, CNAG_07888, CNAG_05616, CNAG_05652, CNAG_05660, CNAG_05665

Systematic name: CNAG_03366
Product: hypothetical protein
